alpinetin
Mus musculus, Comparative Toxicogenomics Database, MeSH C436748

Interactions in context:
- 2-methyl-2H-pyrazole-3-carboxylic acid (2-methyl-4-o-tolylazophenyl)amide inhibits the reaction [alpinetin promotes the reaction [Dextran Sulfate results in increased expression of ATG5 mRNA]] (PMID 31676321)
- alpinetin promotes the reaction [Dextran Sulfate results in increased expression of ATG5 mRNA] (PMID 31676321)
- Leucine inhibits the reaction [alpinetin promotes the reaction [Dextran Sulfate results in increased expression of ATG5 mRNA]] (PMID 31676321)
- 2-methyl-2H-pyrazole-3-carboxylic acid (2-methyl-4-o-tolylazophenyl)amide inhibits the reaction [alpinetin promotes the reaction [Dextran Sulfate results in increased expression of ATG7 mRNA]] (PMID 31676321)
- alpinetin promotes the reaction [Dextran Sulfate results in increased expression of ATG7 mRNA] (PMID 31676321)
- Leucine inhibits the reaction [alpinetin promotes the reaction [Dextran Sulfate results in increased expression of ATG7 mRNA]] (PMID 31676321)
- 2-methyl-2H-pyrazole-3-carboxylic acid (2-methyl-4-o-tolylazophenyl)amide inhibits the reaction [[Dextran Sulfate co-treated with alpinetin] results in increased expression of BECN1 protein] (PMID 31676321)
- [Dextran Sulfate co-treated with alpinetin] results in increased expression of BECN1 protein (PMID 31676321)
- Leucine inhibits the reaction [[Dextran Sulfate co-treated with alpinetin] results in increased expression of BECN1 protein] (PMID 31676321)
- 2-methyl-2H-pyrazole-3-carboxylic acid (2-methyl-4-o-tolylazophenyl)amide inhibits the reaction [alpinetin inhibits the reaction [Dextran Sulfate results in increased cleavage of CASP3 protein]] (PMID 31676321)
- alpinetin inhibits the reaction [Dextran Sulfate results in increased cleavage of CASP3 protein] (PMID 31676321)
- Leucine inhibits the reaction [alpinetin inhibits the reaction [Dextran Sulfate results in increased cleavage of CASP3 protein]] (PMID 31676321)
- 2-methyl-2H-pyrazole-3-carboxylic acid (2-methyl-4-o-tolylazophenyl)amide inhibits the reaction [[Dextran Sulfate co-treated with alpinetin] results in increased expression of and results in increased lipidation of MAP1LC3B protein] (PMID 31676321)
- [Dextran Sulfate co-treated with alpinetin] results in increased expression of and results in increased lipidation of MAP1LC3B protein (PMID 31676321)
- Leucine inhibits the reaction [[Dextran Sulfate co-treated with alpinetin] results in increased expression of and results in increased lipidation of MAP1LC3B protein] (PMID 31676321)
- 2-methyl-2H-pyrazole-3-carboxylic acid (2-methyl-4-o-tolylazophenyl)amide inhibits the reaction [alpinetin inhibits the reaction [Dextran Sulfate results in increased activity of MPO protein]] (PMID 31676321)
- alpinetin inhibits the reaction [Dextran Sulfate results in increased activity of MPO protein] (PMID 31676321)
- Leucine inhibits the reaction [alpinetin inhibits the reaction [Dextran Sulfate results in increased activity of MPO protein]] (PMID 31676321)
- 2-methyl-2H-pyrazole-3-carboxylic acid (2-methyl-4-o-tolylazophenyl)amide inhibits the reaction [alpinetin inhibits the reaction [Dextran Sulfate results in increased phosphorylation of RPS6 protein]] (PMID 31676321)
- alpinetin inhibits the reaction [Dextran Sulfate results in increased phosphorylation of RPS6 protein] (PMID 31676321)
- 2-methyl-2H-pyrazole-3-carboxylic acid (2-methyl-4-o-tolylazophenyl)amide inhibits the reaction [alpinetin inhibits the reaction [Dextran Sulfate results in increased phosphorylation of RPS6KB1 protein]] (PMID 31676321)
- alpinetin inhibits the reaction [Dextran Sulfate results in increased phosphorylation of RPS6KB1 protein] (PMID 31676321)
- 2-methyl-2H-pyrazole-3-carboxylic acid (2-methyl-4-o-tolylazophenyl)amide inhibits the reaction [[Dextran Sulfate co-treated with alpinetin] results in decreased expression of SQSTM1 protein] (PMID 31676321)
- [Dextran Sulfate co-treated with alpinetin] results in decreased expression of SQSTM1 protein (PMID 31676321)
- Leucine inhibits the reaction [[Dextran Sulfate co-treated with alpinetin] results in decreased expression of SQSTM1 protein] (PMID 31676321)
- 2-methyl-2H-pyrazole-3-carboxylic acid (2-methyl-4-o-tolylazophenyl)amide inhibits the reaction [alpinetin inhibits the reaction [Dextran Sulfate results in increased expression of SUV39H1 protein]] (PMID 31676321)
- alpinetin inhibits the reaction [Dextran Sulfate results in increased expression of SUV39H1 protein] (PMID 31676321)
- 2-methyl-2H-pyrazole-3-carboxylic acid (2-methyl-4-o-tolylazophenyl)amide inhibits the reaction [alpinetin inhibits the reaction [Dextran Sulfate results in decreased expression of TSC2 protein]] (PMID 31676321)
- alpinetin inhibits the reaction [Dextran Sulfate results in decreased expression of TSC2 protein] (PMID 31676321)

Effects on cell and tissue processes:
- 2-methyl-2H-pyrazole-3-carboxylic acid (2-methyl-4-o-tolylazophenyl)amide inhibits the reaction [alpinetin inhibits the reaction [Dextran Sulfate results in increased apoptotic process]], in Intestines, Epithelial Cells (PMID 31676321)
- alpinetin inhibits the reaction [Dextran Sulfate results in increased apoptotic process], in Intestines, Epithelial Cells (PMID 31676321)
- Leucine inhibits the reaction [alpinetin inhibits the reaction [Dextran Sulfate results in increased apoptotic process]], in Intestines, Epithelial Cells (PMID 31676321)
